MAPK11: innate immunity interactions
Curated in InnateDB. Organism: Homo sapiens.

- MAPK11 interacts with MAPKAPK5 (phosphorylation reaction). in-gel kinase assay, PMID 9628874
- MAPK11 physically interacts with DUSP1 (physical interaction). anti tag coimmunoprecipitation, fibroblast, embryonic fibroblast cell line, PMID 11359773
- MAPK11 physically interacts with DUSP10 (physical interaction). anti tag coimmunoprecipitation, fibroblast, embryonic fibroblast cell line, PMID 11359773
- MAPK11 physically interacts with DYRK1B (physical interaction). anti tag coimmunoprecipitation, kidney cell line, PMID 12384504
- MAPK11 physically interacts with MAP2K4 (physical interaction). gst pull down, PMID 12788955
- Phosphorylation of ATF2 by MAPK11 (phosphorylation; ATF2 as enzyme target, MAPK11 as enzyme). protein kinase assay, PMID 17254968; protein kinase assay, PMID 15192015
- TAB1 physically interacts with MAPK11 (physical interaction). anti tag coimmunoprecipitation, kidney cell line, PMID 16648477